Pathway figure: Functions and Regulation of Translation Elongation Factors
Paper: Functions and Regulation of Translation Elongation Factors. Benjin Xu, et al. Front Mol Biosci. 2021;8:816398. PMC8807479, F4
Candidate Homo sapiens genes, from OCR of the figure and alias matching: DPH3, DPH1, DPH2, FES, DPH7, DPH6, DPH5, EEF2

Caption: Schematic of the diphtamide modification of eEF2. The first step in this modification pathway is catalyzed by [4Fe-4S] cluster-containing protein complex Dph1/Dph2; with the help of Dph4/5/6/7. Dph3/Kti13 heterodimer act as electron donor for Dph1/Dph2 complex. It has been reported that diphtamide group of EF2 can further be ADP-ribosylated by the bacterial diphtheria toxin, leading to a global inhibition of protein synthesis as well as an upregulated translation of mRNAs associated with oxidative stress response.
